Pathway: putrescine biosynthesis via agmatine pathway
Organism: Escherichia coli O1:K1 / APEC

Class: Amine and polyamine biosynthesis

Sub-pathway: putrescine from agmatine
Step 1 of 1: Agmatinase, gene speB (Ecok1_28710), UniProt A1AFC5, EC 3.5.3.11
  agmatine + H2O = urea + putrescine [RHEA:13929]
  Cofactors: Mn(2+)
  Function: Catalyzes the formation of putrescine from agmatine.
  Evidence for the pathway: by sequence model
